Carboxybiotinyl-[protein] (cpd18030) in ModelSEED biochemistry

formula C18H26N5O6R2S, charge -1; SMILES *NC(=O)[C@H](CCCCNC(=O)CCCC[C@@H]1SC[C@H]2[C@@H]1NC(=O)N2C(=O)[O-])NC(*)=O

KEGG C18047

Formed in:
- Malonyl-acyl-carrierprotein- + Biotinyl-[protein] <=> H+ + Acetyl-ACP + Carboxybiotinyl-[protein] (rxn14098, EC 2.1.3.10)
Consumed in:
- H+ + Carboxybiotinyl-[protein] <=> CO2 + Biotinyl-[protein] (rxn16351, EC 4.3.99.2)